L-lysine biosynthesis via DAP pathway in Cupriavidus pinatubonensis (strain JMP 134 / LMG 1197) (Cupriavidus necator (strain JMP 134))

Class: Amino-acid biosynthesis

Sub-pathway: (S)-tetrahydrodipicolinate from L-aspartate
Step 4 of 4: 4-hydroxy-tetrahydrodipicolinate reductase, gene dapB (Reut_A2835), UniProt Q46XD7, EC 1.17.1.8
  (S)-2,3,4,5-tetrahydrodipicolinate + NAD(+) + H2O = (2S,4S)-4-hydroxy-2,3,4,5-tetrahydrodipicolinate + NADH + H(+) [RHEA:35323]
  (S)-2,3,4,5-tetrahydrodipicolinate + NADP(+) + H2O = (2S,4S)-4-hydroxy-2,3,4,5-tetrahydrodipicolinate + NADPH + H(+) [RHEA:35331]
  Location: Cytoplasm
  Function: Catalyzes the conversion of 4-hydroxy-tetrahydrodipicolinate (HTPA) to tetrahydrodipicolinate.
  Evidence for the pathway: by sequence model

Sub-pathway: LL-2,6-diaminopimelate from (S)-tetrahydrodipicolinate (succinylase route)
Step 1 of 3: 2,3,4,5-tetrahydropyridine-2,6-dicarboxylate N-succinyltransferase, gene dapD (Reut_A1892), UniProt Q470C6, EC 2.3.1.117
  (S)-2,3,4,5-tetrahydrodipicolinate + succinyl-CoA + H2O = (S)-2-succinylamino-6-oxoheptanedioate + CoA [RHEA:17325]
  Location: Cytoplasm
  Evidence for the pathway: by sequence model
Step 3 of 3: Succinyl-diaminopimelate desuccinylase, gene dapE (Reut_A1895), UniProt Q470C3, EC 3.5.1.18
  N-succinyl-(2S,6S)-2,6-diaminopimelate + H2O = (2S,6S)-2,6-diaminopimelate + succinate [RHEA:22608]
  Cofactors: Zn(2+), Co(2+)
  Evidence for the pathway: by sequence model

Sub-pathway: DL-2,6-diaminopimelate from LL-2,6-diaminopimelate
Step 1 of 1: Diaminopimelate epimerase, gene dapF (Reut_A0198), UniProt Q476V3, EC 5.1.1.7
  (2S,6S)-2,6-diaminopimelate = meso-2,6-diaminopimelate [RHEA:15393]
  Location: Cytoplasm
  Evidence for the pathway: by sequence model
